MNXR103603: RE2069

Reaction: prostaglandin E2 = prostaglandin B2 + H2O
Mass and charge balanced.
Compounds:
- prostaglandin E2 (MNXM661; chebi:606564), C20H31O5, charge -1, SMILES CCCCC[C@H](O)/C=C/[C@H]1[C@H](O)CC(=O)[C@@H]1C/C=C\CCCC(=O)[O-]
- prostaglandin B2 (MNXM727777; chebi:133391), C20H29O4, charge -1, SMILES CCCCC[C@H](O)/C=C/C1=C(C/C=C\CCCC(=O)[O-])C(=O)CC1
- H2O (WATER; mnx:WATER), H2O, charge 0, SMILES [H]O[H]

The same reaction in each source database:
- BiGG RE2069C (RE2069): H2O H2O + Prostaglandin-b2 = Prostaglandin E2
- VMH RE2069C: prostaglandin E2(1-) => Water + prostaglandin-b2
